Ccdc89 (MGI:MGI:1917304)
Organism: Mus musculus
Type: Gene Ontology causal activity model

Annotated activities:
- Ccdc89 has no recorded biological process [GO_REF:0000015]
- Ccdc89 has protein binding; input Hey1 [PMID 14648848]
Other statements:
- Ccdc89 (located in intracellular anatomical structure) [PMID 14648848]
- Ccdc89 (located in nucleus) [PMID 14648848]